Ptger4 (MGI:MGI:104311)
Organism: Mus musculus
Type: Gene Ontology causal activity model

Annotated activities:
- Ptger4 acts causally upstream of or within regulation of ossification [mutant phenotype: PMID 10749873]
- Ptger4 acts causally upstream of or within response to nematode (occurs in lung) [mutant phenotype: PMID 32484881]
- Ptger4 acts causally upstream of or within adenylate cyclase-activating G protein-coupled receptor signaling pathway [author statement supported by traceable reference: PMID 10749873]
- Ptger4 acts causally upstream of or within interleukin-33 production (occurs in lung; occurs in fibroblast) [mutant phenotype: PMID 32484881]
- Ptger4 acts causally upstream of or within response to lipopolysaccharide [mutant phenotype: PMID 15834430]
- Ptger4 acts causally upstream of or within negative regulation of inflammatory response [genetic interaction: PMID 18270204]
- Ptger4 has prostaglandin E receptor activity [author statement supported by traceable reference: PMID 10749873]